citronellal
Aedes aegypti, Comparative Toxicogenomics Database, MeSH C108217

Effects on cell and tissue processes:
- [Piperonyl Butoxide results in increased susceptibility to citronellal] which results in decreased glutathione derivative biosynthetic process, in Tissues (PMID 22679869)
